One subsystem of Smallbone2013 - Yeast metabolic model with modular rate law, merged with Pritchard 2002 (BioModels BIOMD0000000473), a genome-scale metabolic model of Saccharomyces cerevisiae S288C: 1 reaction.
The model assigns no subsystems; reactions are grouped by the KEGG pathway of their KEGG reaction, so a group may be only a fragment of its pathway.

1. phenylalanine transaminase
   keto-phenylpyruvate + L-glutamate <-> 2-oxoglutarate + L-phenylalanine  (cell)

Subsystem: Tropane, piperidine and pyridine alkaloid biosynthesis